Organism: Homo sapiens
Source: OmniPath curated transcription factor targets

Targets, with the resources that list them (1):
- FOXO1 (forkhead box O1): KEGG

Transcription factor: FBP1 (fructose-bisphosphatase 1)
